One subsystem of OptFlux repository model iCce806, a genome-scale metabolic model of an organism that the file does not name: 19 reactions and 20 genes.

1. 4 amino 4 deoxychorismate synthase
   Chorismate + L Glutamine -> 4 amino 4 deoxychorismate + L Glutamate  (cytosol)
   Genes: cce_2887 and cce_3401

2. 4 aminobenzoate synthase
   4 amino 4 deoxychorismate -> 4 Aminobenzoate + H+ + Pyruvate  (cytosol)
   Genes: cce_3751

3. dihydropteroate_synthase, EC 2.5.1.15
   2 Amino 4 hydroxy 6 hydroxymethyl 7 8 dihydropteridine + 4 Aminobenzoate -> Dihydropteroate + H2O  (cytosol)
   Genes: cce_4305

4. dihydrofolate_synthase, EC 6.3.2.12
   ATP + Dihydropteroate + L Glutamate -> ADP + 7 8 Dihydrofolate + H+ + Phosphate  (cytosol)
   Genes: cce_4130

5. dihydrofolate_reductase, EC 1.5.1.3
   7 8 Dihydrofolate + H+ + Nicotinamide adenine dinucleotide phosphate reduced <-> NADP+ + 5 6 7 8 Tetrahydrofolate  (cytosol)
   Genes: cce_3021

6. dihydropteroate_synthase, EC 2.5.1.15
   2 Amino 4 hydroxy 6 hydroxymethyl 7 8 dihydropteridine diphosphate + 4 Aminobenzoate -> Dihydropteroate + Diphosphate  (cytosol)
   Genes: cce_4305

7. GTP cyclohydrolase I, EC 3.5.4.16
   GTP + H2O -> 2 Amino 4 hydroxy 6 erythro 1 2 3 trihydroxypropyldihydropteridine triphosphate + Formate + H+  (cytosol)
   Genes: (cce_1501) or (cce_3935)

8. alkaline phosphatase Dihydroneopterin, EC 3.1.3.1
   2 Amino 4 hydroxy 6 erythro 1 2 3 trihydroxypropyldihydropteridine triphosphate + 3 H2O -> 2 Amino 4 hydroxy 6 D erythro 1 2 3 trihydroxypropyl 7 8 dihydropteridine + 2 H+ + 3 Phosphate  (cytosol)
   Genes: cce_3493

9. dihydroneopterin_aldolase, EC 4.1.2.25
   2 Amino 4 hydroxy 6 D erythro 1 2 3 trihydroxypropyl 7 8 dihydropteridine -> 2 Amino 4 hydroxy 6 hydroxymethyl 7 8 dihydropteridine + Glycolaldehyde  (cytosol)
   Genes: cce_4420

10. 2 amino 4 hydroxy 6 hydroxymethyldihydropteridine diphosphokinase, EC 2.7.6.3
   2 Amino 4 hydroxy 6 hydroxymethyl 7 8 dihydropteridine + ATP -> 2 Amino 4 hydroxy 6 hydroxymethyl 7 8 dihydropteridine diphosphate + AMP + H+  (cytosol)
   Genes: cce_2591

11. 6 pyruvoyltetrahydropterin synthase, EC 4.2.3.12
   2 Amino 4 hydroxy 6 erythro 1 2 3 trihydroxypropyldihydropteridine triphosphate -> 6 Pyruvoyl 5 6 7 8 tetrahydropterin + Inorganic triphosphate  (cytosol)
   Genes: (cce_0493) or (cce_2115)

12. formate_dehydrogenase, EC 1.2.1.2
   Formate + NAD+ -> CO2 + Nicotinamide adenine dinucleotide reduced  (cytosol)
   Genes: cce_1660

13. methylenetetrahydrofolate dehydrogenase NADP, EC 1.5.1.5
   5 10 Methylenetetrahydrofolate + NADP+ <-> 5 10 Methenyltetrahydrofolate + Nicotinamide adenine dinucleotide phosphate reduced  (cytosol)
   Genes: cce_0811

14. methenyltetrahydrofolate_cyclohydrolase, EC 3.5.4.9
   H2O + 5 10 Methenyltetrahydrofolate <-> 10 Formyltetrahydrofolate + H+  (cytosol)
   Genes: cce_0811

15. formyltetrahydrofolate_deformylase, EC 3.5.1.10
   10 Formyltetrahydrofolate + H2O -> Formate + H+ + 5 6 7 8 Tetrahydrofolate  (cytosol)
   Genes: cce_0404

16. tetrahydrofolate_aminomethyltransferase, EC 2.1.2.10
   H2O + 5 10 Methenyltetrahydrofolate -> 5 Formyltetrahydrofolate + H+  (cytosol)
   Genes: (cce_4073) or (cce_4346)

17. 5 formyltetrahydrofolate cyclo ligase, EC 6.3.3.2
   5 Formyltetrahydrofolate + ATP -> ADP + 5 10 Methenyltetrahydrofolate + Phosphate  (cytosol)
   Genes: cce_2949

18. 5 10 methylenetetrahydrofolate reductase NADP, EC 1.7.99.5
   2 H+ + 5 10 Methylenetetrahydrofolate + Nicotinamide adenine dinucleotide phosphate reduced -> 5 Methyltetrahydrofolate + NADP+  (cytosol)
   Genes: cce_3533

19. 5 10 methylenetetrahydrofolate reductase NADH
   2 H+ + 5 10 Methylenetetrahydrofolate + Nicotinamide adenine dinucleotide reduced -> 5 Methyltetrahydrofolate + NAD+  (cytosol)
   Genes: cce_3533

Genes: cce_3751, cce_2887, cce_3401, cce_3493, cce_3021, cce_4130, cce_4420, cce_4305, cce_1660, cce_2949, cce_0404, cce_1501, cce_3935, cce_2591, cce_0811, cce_3533, cce_0493, cce_2115, cce_4073, cce_4346

Subsystem: Folate Metabolism